Enhancement of epithelial‐to‐mesenchymal transition (EMT) via the loss of N‐myc downstream‐regulated gene 2 (NDRG2) activity
Pathophysiological significance of N‐myc downstream‐regulated gene 2 in cancer development through protein phosphatase 2A phosphorylation regulation. Kazuhiro Morishita, et al. Cancer Sci. 2021 Jan;112(1):22-30. PMC7780046, F5

Enhancement of epithelial‐to‐mesenchymal transition (EMT) via the loss of N‐myc downstream‐regulated gene 2 (NDRG2) activity. Because loss of NDRG2 expression has been reported to promote cancer development and metastasis, we conducted animal studies in an oral cancer model using NDRG2‐deficient mice. In Ndrg2‐deficient mice, the treatment of carcinogenic compound 4‐nitroquinoline‐1‐oxide (4‐NQO) induces development of oral cancer and cervical lymph node metastasis, which enhances the activation of the PI3K/AKT and nuclear factor kappa B (NF‐κB) signaling pathways via enhanced phosphorylation of phosphatase and tensin homolog deleted on chromosome 10 (PTEN) by downregulating NDRG2. Activation of the NF‐κB signaling pathway promotes EMT via the upregulation of twist family bHLH transcription factors (TWIST) and SNAIL family of transcriptional repressors (SNAIL) transcription, which induces metastasis of oral squamous cell carcinoma (OSCC) because intercell adhesion is lost and motility is increased. Therefore, reduced NDRG2 expression contributes to cancer development and metastasis by regulation of EMT. This figure has been adapted from reference with permission

Candidate Homo sapiens genes, from OCR of the figure and alias matching: SMAD2, SMAD3, NDRG2, SMAD4, CDH1, CDH2
Candidate Mus musculus genes, from OCR of the figure and alias matching: ras, Smad2, Smad3, Ndrg2, Smad4, Cdh1, Cdh2
